Published model iPP668: Arabinose Metabolism
Organism: an organism that the file does not name
2 reactions.
The model file names no subsystems; reactions are grouped by the subsystem or pathway that their identifiers have in BiGG, VMH, KEGG or MetaCyc, so a group may be only a fragment of its pathway.

- arab-D + nad => Dara14lac + h + nadh in the cytoplasm. D arabinose 1 dehydrogenase  NADP (EC 1.1.1.117), no gene assigned.
- Dara14lac + o2 <=> ertascb-D + h2o2 in the cytoplasm. D arabinono 1 4 lactone oxidase (EC 1.1.3.37), no gene assigned.